Multifunctional enzyme
Organism: Homo sapiens
Source: UniProt keyword, keyword

Members (89):
1. 113, AASS, ACACA, ACACB, AGL, ALDH18A1, ALG13, ALKBH1, ALKBH8, ATIC, CAD, COASY, DNA2, ECE2, EEF1AKMT4-ECE2, EHHADH, EPHX2, EPRS1, ERN1, ERN2, ERVK-10, ERVK-11, ERVK-18, ERVK-19, ERVK-25, ERVK-6, ERVK-7, ERVK-8, ERVK-9, FASN, FDFT1, FOLH1, FOLH1B, FTCD, GART, GFUS, GNE, GPHN, GSTZ1, H6PD, HADHA, HERVK, HLCS, HLTF, HSD3B1, HSD3B2, LARGE1, LARGE2, LCT, METTL13
2. MGAM, MOCS3, MTHFD1, MTHFD2, MTHFD2L, NAALAD2, NDST1, NDST2, NDST3, NDST4, NEIL1, NEIL2, NEIL3, O00370, OGG1, PAICS, PAM, PAPSS1, PAPSS2, PC, PFKFB1, PFKFB2, PFKFB3, PFKFB4, PLOD3, PNKP, POLQ, PRDX6, RAG1, RNF213, RNGTT, SETMAR, SI, TKFC, TNFAIP3, UMPS, WRN, XRCC6, ZRANB3